# 50S ribosomal protein L21 (rplU, b3186, UniProt P0AG48)

Organism: Escherichia coli K-12 MG1655
General function: translation
Specific function: This protein binds to 23S rRNA in the presence of protein L20.

## Gene Ontology
Function: cytosolic large ribosomal subunit; rRNA binding; structural constituent of ribosome; translation